Organism: Capsicum annuum (Capsicum pepper)

Member: Lycopene beta cyclase, chloroplastic/chromoplastic, gene LCY1, UniProt Q43415, EC 5.5.1.19
  a carotenoid psi-end derivative => a carotenoid beta-end derivative [RHEA:55620] PMID:7550379
  all-trans-lycopene => gamma-carotene [RHEA:32219] PMID:20460582
  gamma-carotene => all-trans-beta-carotene [RHEA:32239] PMID:20460582
  all-trans-neurosporene => beta-zeacarotene [RHEA:67976] PMID:20460582
  beta-zeacarotene => 7,8-dihydro-beta-carotene [RHEA:67980] PMID:20460582
  Cofactors: FAD, NADPH
  Location: Plastid, chloroplast. Plastid, chromoplast
  Function: Catalyzes the double cyclization reaction which converts lycopene to beta-carotene (PubMed:20460582, PubMed:7550379). Catalyzes the double cyclization reaction which converts neurosporene to 7,8-dihydro-beta-carotene (PubMed:20460582).
  Evidence for the pathway: curator inference

Pathway: beta-zeacarotene biosynthesis (carotenoid biosynthesis) in Capsicum annuum (Capsicum pepper).
